Iron-sulfur cluster biosynthesis in Citrobacter koseri (strain ATCC BAA-895 / CDC 4225-83 / SGSC4696)

Class: Cofactor biosynthesis

Member: Cysteine desulfuration protein SufE, gene sufE (CKO_01712), UniProt A8AH79
  Location: Cytoplasm
  Function: Participates in cysteine desulfuration mediated by SufS. Cysteine desulfuration mobilizes sulfur from L-cysteine to yield L-alanine and constitutes an essential step in sulfur metabolism for biosynthesis of a variety of sulfur-containing biomolecules. Functions as a sulfur acceptor for SufS, by mediating the direct transfer of the sulfur atom from the S-sulfanylcysteine of SufS, an intermediate product of cysteine desulfuration process.
  Evidence for the pathway: by sequence model
Member: Cysteine desulfurase, gene sufS (CKO_01713), UniProt A8AH80, EC 2.8.1.7, 4.4.1.16
  (sulfur carrier)-H + L-cysteine = (sulfur carrier)-SH + L-alanine [RHEA:43892]
  L-selenocysteine + AH2 = hydrogenselenide + L-alanine + A + H(+) [RHEA:11632]
  Cofactors: pyridoxal 5'-phosphate
  Location: Cytoplasm
  Function: Cysteine desulfurases mobilize the sulfur from L-cysteine to yield L-alanine, an essential step in sulfur metabolism for biosynthesis of a variety of sulfur-containing biomolecules. Component of the suf operon, which is activated and required under specific conditions such as oxidative stress and iron limitation. Acts as a potent selenocysteine lyase in vitro, that mobilizes selenium from L-selenocysteine. Selenocysteine lyase activity is however unsure in vivo.
  Evidence for the pathway: by sequence model
